beta-Tocopherol <=> alpha-Tocopherol
KEGG reaction R07508

[Equation]
beta-Tocopherol <=> alpha-Tocopherol

[Compounds]
- alpha-Tocopherol (C02477, C29H50O2)
- beta-Tocopherol (C14152, C28H48O2)

[Substrate-product pairs]
- alpha-Tocopherol / beta-Tocopherol (RC01662)

[Pathways]
- Ubiquinone and other terpenoid-quinone biosynthesis (map00130)
- Metabolic pathways (map01100)
- Biosynthesis of secondary metabolites (map01110)

[Comment]
- enzyme not yet characterized
